NCOR2-THRA complex
Homo sapiens, CORUM

The thyroid hormone, retinoic acid, and vitamin D receptors are members of the nuclear receptor superfamily of ligand-dependent transcription factors that interact with response elements in target genes and thereby control diverse aspects of development and homeostasis. NCOR2 is a silencing mediator (co-repressor) for retinoid and thyroid-hormone receptors.

Synonyms: NCOR2-NR1A1 complex
Functions: nucleus; cellular response to hormone stimulus; negative regulation of DNA-templated transcription; cellular response to thyroid hormone stimulus
Drugs: Using far western experiments, it was shown that liothyronine (T3) inhibits the formation of the NCOR2-THRA complex (PMID: NCOR2-THRA complex).
Cell line: in vitro
Purification: far western blotting
Reference: PMID 7566127

Subunits (2):
- THRA (thyroid hormone receptor alpha): Thyroid hormone receptor alpha
- NCOR2 (nuclear receptor corepressor 2): Nuclear receptor corepressor 2
